MNXR147104: reaction in the MetaNetX namespace

Reaction: 3-nitropropanoate = beta-alanine
Not balanced or not checked.
Compounds:
- 3-nitropropanoate (MNXM1364455; chebi:59899), C3H4NO4, charge -1, SMILES O=C([O-])CC[N+](=O)[O-]
- beta-alanine (MNXM144; chebi:57966), C3H7NO2, charge 0, SMILES [NH3+]CCC(=O)[O-]

The same reaction in each source database:
- KEGG R00916: beta-Alanine <=> beta-Nitropropanoate
- ModelSEED rxn39277: beta-Alanine = 3-Nitropropanoate
